Dexmedetomidine Promotes Lipopolysaccharide-Induced Differentiation of Cardiac Fibroblasts and Collagen I/III Synthesis through A2A Adrenoreceptor-Mediated Activation of the PKC-p38-Smad2/3 Signaling Pathway in Mice
Dexmedetomidine Promotes Lipopolysaccharide-Induced Differentiation of Cardiac Fibroblasts and Collagen I/III Synthesis through α2A Adrenoreceptor-Mediated Activation of the PKC-p38-Smad2/3 Signaling Pathway in Mice. Jia Liao, et al. Int J Mol Sci. 2021 Dec;22(23):12749. PMC8657501, F7

Proposed signaling mechanisms of DEX promote LPS-induced differentiation of CFs and cardiac fibrosis. DEX initiates α2A-AR-mediated activation of PKC, which accelerates LPS-induced phosphorylation of p38 and Smad2/3 in CFs. This subsequently upregulates α-SMA and collagen I/III expression, resulting in cardiac fibrosis.

Automatic matches of the figure's words to Homo sapiens gene names (unchecked): IRF6, TLR4, CRK, MAPK14, MAPK1, AIMP2, GRAP2, AHSA1, POLDIP2, MAPK11, MAPK12, MAPK13, SMAD1, SMAD4, SMAD5, SMAD6, SMAD7, SMAD9, SMAD2, SMAD3, PRRT2, PRKCA, PRKCB, PRKCD, PRKCE, PRKCG, PRKCH, PRKCI, PRKCQ, PRKCZ, PRKD3, COL6A1, COL6A2, COL6A3, COL6A5, COL6A6, COL7A1, COL8A1, COL8A2, COL9A1, COL9A2, COL9A3, COL10A1, COL11A1, COL11A2, COL12A1, COL13A1, COL14A1, COL15A1, COL16A1, COL17A1, COL18A1, COL19A1, COL20A1, COL21A1, COL22A1, COL23A1, COL24A1, COL25A1, COL26A1, COL27A1, COL28A1, COL1A1, COL1A2, COL4A1, COL4A2, COL4A3, COL4A4, COL4A5, COL4A6, COL5A1, COL5A2, COL5A3, ACTA1
